Arabidopsis thaliana: enzymatic reactions outside pathways, EC 5.5

Source: AraCyc

Reactions:
- a chalcone => a flavanone (EC 5.5.1.6; CHALCONE-ISOMERASE-RXN)
   enzyme: chalcone isomerase, encoded by AT5G05270, AT3G63170, AT1G53520, AT5G66230, AT2G26310
- a carotenoid ψ-end group => a carotenoid ε-end group (EC 5.5.1.18; RXN-12495)
   enzyme: Lycopene epsilon cyclase, chloroplastic, encoded by LUT2 (AT5G57030); evidence: PMID 8837512. Note: The cDNA encoding the ε-cyclase catalyzing the cyclization of lycopene was isolated from Arabidopsis thaliana and recombinant expressed in E. coli. It was demonstrated that the ε-cyclase added one ring forming the monocyclic δ-carotene but was unable to introduce a second ε ring [PMID 8837512].
- a carotenoid ψ-end group <=> a carotenoid β-end group (EC 5.5.1.19; RXN-12496)
   enzyme: Lycopene beta cyclase, chloroplastic, encoded by LYC (AT3G10230); evidence: PMID 8837512. Note: Encodes a protein with lycopene β-cyclase activity. This enzyme uses the linear, symmetrical lycopene as substrate. The enzyme introduces a ring at both ends of lycopene to form the bicyclic β-carotene (via the formation of the intermediate γ-carotene). The LYC gene from Arabidopsis was recombinantly expressed in engineered E. coli strains modified to produced neurosporene or lycopene. In the former, the gene product led to the formation of β-zeacarotene, whilst in the latter case, it led to the formation of β-carotene with no detectable γ-intermediate [PMID 8837512].
   enzyme: lycopene beta-cyclase, encoded by AT2G32640
